Pathway figure: DNA damage signaling pathway
Paper: Transcriptional regulation and chromatin dynamics at DNA double-strand breaks. Sunwoo Min, et al. Exp Mol Med. 2022 Oct;54(10):1705-1712. PMC9636152, F1
Possible Homo sapiens genes, matched automatically to the figure's text: ATM, H2AX, MDC1, RNF8, RNF168, BARD1, BRCA1, RIF1

Caption: Upon DNA damage, DSBs (DNA double-strand breaks) are sensed by the MRN complex and ATM homodimer. ATM is activated by autophosphorylation at S1981 and phosphorylates histone H2AX at S139. Phosphorylated H2AX, called γH2AX, recruits MDC1 and further propagates γH2AX signaling at DSB sites. MDC1 is phosphorylated by ATM, and phosphorylated MDC1 recruits the ubiquitin ligase RNF8. The RNF8-UBC13 complex promotes K63-linked polyubiquitination of H1, which is recognized by RNF168. RNF168 initially monoubiquitinates H2A at K13/15 and amplifies polyubiquitin chains. K13/15-monoubiquitinated H2A and H4K20me2 are recognized by 53BP1 and further recruit RIF1 and the Shieldin complex to promote NHEJ repair. Alternatively, the RNF168-mediated polyubiquitin chain also recruits RAP80 and the BRCA1/BARD1 complex, further promoting HR repair.
